MNXR170445: reaction in the MetaNetX namespace

Reaction: 5-methyluridine(54) in tRNA (MNXM1089946) + hydrogen sulfide (MNXM1366460) + ATP (MNXM3) = 5-methyl-2-thiouridine(54) in tRNA (MNXM1090636) + diphosphate (MNXM11) + AMP (MNXM728294)
Not balanced or not checked.

The same reaction in each source database:
- Rhea 55188: 5-methyluridine(54) in tRNA + hydrogen sulfide + ATP = 5-methyl-2-thiouridine(54) in tRNA + AMP + diphosphate
